# Peroxidase
Organism: Homo sapiens
Source: UniProt keyword, keyword

Members (25):
1. CAT, DUOX1, DUOX2, EPX, GPX1, GPX2, GPX3, GPX4, GPX5, GPX6, GPX7, GPX8, GSTA1, LPO, MPO, PRDX1, PRDX2, PRDX3, PRDX4, PRDX5, PRDX6, PTGS1, PTGS2, PXDN, TPO